Pathway: L-methionine biosynthesis via salvage pathway
Organism: Buchnera aphidicola subsp. Baizongia pistaciae (strain Bp)

Class: Amino-acid biosynthesis

Sub-pathway: S-methyl-5-thio-alpha-D-ribose 1-phosphate from S-methyl-5'-thioadenosine (hydrolase route)
Step 1 of 2: 5'-methylthioadenosine/S-adenosylhomocysteine nucleosidase, gene mtnN (bbp_192), UniProt Q89AQ7, EC 3.2.2.9
  S-adenosyl-L-homocysteine + H2O = S-(5-deoxy-D-ribos-5-yl)-L-homocysteine + adenine [RHEA:17805]
  S-methyl-5'-thioadenosine + H2O = 5-(methylsulfanyl)-D-ribose + adenine [RHEA:13617]
  5'-deoxyadenosine + H2O => 5-deoxy-D-ribose + adenine [RHEA:29859]
  Evidence for the pathway: by sequence model
